Possible Homo sapiens genes, matched automatically to the figure's text: PTEN, TSC2, TSC1, RHEB, RPS6

Caption: Effects of alterations in mTOR signaling pathway on spermatogenesis. Pten inactivation with the germ line-specific Vasa-Cre (Tg(Ddx4-cre)1Dcas) results in severe defects in spermatogonial maintenance and differentiation, in part through Foxo1. It was identified a role for PLZF-mediated Redd1 expression in inhibiting mTORC1 activation in spermatogonial progenitor cells. Conditional knockout of Rheb resulted in severe oligoasthenoteratozoospermia, defects in meiotic and post-meiotic stages of spermatogenesis and decreased epididymal sperm numbers. mTOR inactivation by rapamycin downregulated phosphorylated p70S6K (p-p70S6K) and rpS6 (p-rpS6). Studies, in vitro and in vivo, reported that upon mTOR inactivation by rapamycin, the number of sperms significantly decreased and spermatogonia proliferation was blocked. SCF/c-kit system also uses the rapamycin sensitive PI3K/Akt/p70S6K/cyclin D3 pathway to promote spermatogonial proliferation. PLFZ: Promyelocytic Leukemia Zinc Finger; c-kit: c-kit-encoded transmembrane tyrosine kinase receptor for stem cell factor; PI3K: phosphoinositide 3-kinase; Pten: Phosphatase and tensin homolog; Foxo1: forkhead box O1; Rheb: Ras homolog enriched in brain GTPase; S6K1 or p70S6K: S6 kinase 1; rpS6: ribosomal protein S6; SCF: stem cell factor. (see color version of this figure at www.informahealthcare.com/bmg).
Paper: Mammalian target of rapamycin (mTOR): a central regulator of male fertility?. Tito T. Jesus, et al. Crit Rev Biochem Mol Biol. ;52(3):235-253. PMC5499698, Figure 3
Pathway figure: Alterations in mTOR signaling pathway on spermatogenesis
